Cyanate transport protein cynX (cynX, b0341, UniProt P17583)

Organism: Escherichia coli K-12 MG1655
Location: Cell inner membrane; Multi-pass membrane protein
General function: Involved in transporter activity
Specific function: This protein is part of an active transport system that transports exogenous cyanate into E.coli cells

Metabolites
Cyanate; Hydrogen ion

Gene Ontology
Component: cell part; integral to membrane; intrinsic to membrane; membrane part
Function: transporter activity
Process: establishment of localization; transmembrane transport; transport

References
PMID 9278503, PMID 15919996, PMID 16738553, PMID 3049588